A KEGG ortholog group

Diseases
Syndromic disorder with short stature (H02481)

Functional classification
KEGG Orthology (KO) > Brite Hierarchies > Protein families: genetic information processing > Transcription factors
Transcription factors > Eukaryotic type > Zinc finger > Cys2His2 others

This ortholog is Zinc finger protein 407.
KEGG ortholog K26729
Symbol: ZNF407

Genes in model organisms
Homo sapiens (human): ZNF407
Mus musculus (house mouse): Zfp407
Rattus norvegicus (rat): Zfp407
Danio rerio (zebrafish): znf407

References
Kambouris M et al. Mutations in zinc finger 407 [ZNF407] cause a unique autosomal recessive cognitive impairment syndrome. Orphanet J Rare Dis 9:80 (2014) doi:10.1186/1750-1172-9-80
